Organism: Streptococcus agalactiae serotype V (strain ATCC BAA-611 / 2603 V/R)

Member: Elongation factor P, gene efp (SAG1695), UniProt P64041
  Location: Cytoplasm
  Function: Involved in peptide bond synthesis. Stimulates efficient translation and peptide-bond synthesis on native or reconstituted 70S ribosomes in vitro. Probably functions indirectly by altering the affinity of the ribosome for aminoacyl-tRNA, thus increasing their reactivity as acceptors for peptidyl transferase.
  Evidence for the pathway: by sequence model

Pathway: polypeptide chain elongation (protein biosynthesis) in Streptococcus agalactiae serotype V (strain ATCC BAA-611 / 2603 V/R).
